Organism: Clostridium symbiosum (strain WAL-14163)

Member: Bilirubin reductase, gene bilR, UniProt E7GT89, EC 1.3.-.-
  (4Z,15Z)-bilirubin IXalpha + 4 AH2 => urobilinogen + 4 A [RHEA:79055] PMID:38172624
  (4Z,15Z)-mesobilirubin IXalpha + 2 AH2 => urobilinogen + 2 A [RHEA:79063] PMID:38172624
  Cofactors: FMN, [4Fe-4S] cluster
  Function: Bilirubin reductase that catalyzes reduction of mesobilirubin and/or bilirubin to urobilinogen, a key step during heme degradation (PubMed:38172624). Cooperates with BilS, which is probably involved in electron transfer for BilR (PubMed:38172624). Urobilinogen then spontaneously degrades into urobilin, which gives urine its distinctive yellow color (PubMed:38172624).
  Evidence for the pathway: experimental (PMID:38172624)
Member: Flavodoxin-like domain-containing protein BilS, gene bilS, UniProt E7GT90
  Function: Together with BilR, catalyzes reduction of mesobilirubin and/or bilirubin to urobilinogen, a key step during heme degradation (PubMed:38172624). BilS is probably involved in electron transfer for the bilirubin reductase BilR (PubMed:38172624).
  Evidence for the pathway: experimental (PMID:38172624)

Pathway: protoheme degradation (porphyrin-containing compound metabolism) in Clostridium symbiosum (strain WAL-14163).
